sdaA
Escherichia coli K-12 MG1655, RegulonDB 14.5

Location: 1896932-1898296, forward strand
Promoter sequences: the transcription start is the capital letter

Genes in order:
1. sdaA (b1814): L-serine deaminase I

Transcription units:
- sdaA, from promoter sdaAp (sigma32), start -123 from sdaA, sequence ctatacttatctttacatctacaaaacactacttgagacaatcatcgcaatattagttaaAtcgcggtttttgattagttt; repressed by Lrp; ends at a mapped terminator. Weak evidence, PMID 2504697, 8521047.
